Increase, hypermethylation of the promotor region of gonadotropin releasing hormone receptor
Key event 1698, AOP-Wiki

Level of organisation: Molecular
Upstream events: Increase, DNA methyltransferase expression
Downstream events: Decrease, expression of gonadotropin releasing hormone receptor

Part of:
- Embryonic Activation of the AHR leading to Reproductive failure, via epigenetic down-regulation of GnRHR (AOP 310, as key event)